Major Trp metabolic pathways: ① the 5-HT/melatonin pathway (pink), ② the KP (green), and ③ the indole pathway (yellow, bacterial metabolism)
Kynurenine Pathway Metabolites as Mediators of Exercise-Induced Mood Enhancement, Fatigue Resistance, and Neuroprotection. Amelia Tero-Vescan, et al. Int J Mol Sci. 2026 Jan;27(1). PMC12785747, F1

Schematic representation of the major Trp metabolic pathways: ① the 5-HT/melatonin pathway (pink), ② the KP (green), and ③ the indole pathway (yellow, bacterial metabolism). Enzymes are written in red over the arrows and the name of the compounds is black. Trp metabolism enzymes: IDO/TDO—Indoleamine 2,3-dioxygenase/Tryptophan 2,3-dioxygenase, AFMID—Arylformamidase, KAT—Kynurenine aminotransferase, KMO—Kynurenine 3-monooxygenase, KYNU—Kynureninase, HAAO—3-hydroxyanthranilate 3,4-dioxygenase, QAPRT—Quinolinic acid phosphoribosyltransferase, TPH—Tryptophan hydroxylase, AADC—Aromatic L-amino acid decarboxylase, AANAT—Arylalkylamine N-acetyltransferase, ASMT—Acetylserotonin O-methyltransferase, Metabolites: NFK—N-formylkynurenine, KYN—Kynurenine, 3-HK—3-hydroxykynurenine, 3-HAA—3-hydroxyanthranilic acid, KYNA—Kynurenic acid, XA—Xanthurenic acid, AA—Anthranilic acid, QA—Quinolinic acid, NAD+—Nicotinamide adenine dinucleotide, Pyr—Pyruvate, Ala—Alanine, 5-HTP—5-hydroxytryptophan, 5-HT—5-hydroxytryptamine (serotonin), NAS—N-acetylserotonin, IAA—Indole-3-acetic acid, IPA—Indole-3-propionic acid, IAcrA—Indole-3-acrylic acid, 3-IAld—Indole-3-aldehyde, TRA—Tryptamine). * Clostridium sporogenes, Lactobacillus reuteri or Escherichia coli

Automatic matches of the figure's words to Homo sapiens gene names (unchecked): TRA, AANAT, ASMT, AFMID, KYNU, KMO, HAAO
